Curated chemical-gene interactions, Comparative Toxicogenomics Database (part 7 of 7)
Organism: Mus musculus

- [the compound results in increased abundance of N-(1,3-dimethylbutyl)-N'-phenyl-p-phenylenediamine quinone] which results in decreased expression of TIMP2 mRNA (PMID 38574660)
- [the compound results in increased abundance of N-(1,3-dimethylbutyl)-N'-phenyl-p-phenylenediamine quinone] which results in increased expression of TLE3 mRNA (PMID 38574660)
- [the compound results in increased abundance of N-(1,3-dimethylbutyl)-N'-phenyl-p-phenylenediamine quinone] which results in decreased expression of TMED3 mRNA (PMID 38574660)
- [the compound results in increased abundance of N-(1,3-dimethylbutyl)-N'-phenyl-p-phenylenediamine quinone] which results in decreased expression of TMEM106B mRNA (PMID 38574660)
- [the compound results in increased abundance of N-(1,3-dimethylbutyl)-N'-phenyl-p-phenylenediamine quinone] which results in increased expression of TMEM120A mRNA (PMID 38574660)
- [the compound results in increased abundance of N-(1,3-dimethylbutyl)-N'-phenyl-p-phenylenediamine quinone] which results in increased expression of TMEM130 mRNA (PMID 38574660)
- [the compound results in increased abundance of N-(1,3-dimethylbutyl)-N'-phenyl-p-phenylenediamine quinone] which results in increased expression of TMEM151A mRNA (PMID 38574660)
- [the compound results in increased abundance of N-(1,3-dimethylbutyl)-N'-phenyl-p-phenylenediamine quinone] which results in decreased expression of TMEM170B mRNA (PMID 38574660)
- [the compound results in increased abundance of N-(1,3-dimethylbutyl)-N'-phenyl-p-phenylenediamine quinone] which results in increased expression of TMEM177 mRNA (PMID 38574660)
- [the compound results in increased abundance of N-(1,3-dimethylbutyl)-N'-phenyl-p-phenylenediamine quinone] which results in increased expression of TMEM247 mRNA (PMID 38574660)
- [the compound results in increased abundance of N-(1,3-dimethylbutyl)-N'-phenyl-p-phenylenediamine quinone] which results in decreased expression of TMEM38B mRNA (PMID 38574660)
- [the compound results in increased abundance of N-(1,3-dimethylbutyl)-N'-phenyl-p-phenylenediamine quinone] which results in increased expression of TMEM53 mRNA (PMID 38574660)
- [the compound results in increased abundance of N-(1,3-dimethylbutyl)-N'-phenyl-p-phenylenediamine quinone] which results in decreased expression of TMEM65 mRNA (PMID 38574660)
- [the compound results in increased abundance of N-(1,3-dimethylbutyl)-N'-phenyl-p-phenylenediamine quinone] which results in decreased expression of TMEM87A mRNA (PMID 38574660)
- [the compound results in increased abundance of N-(1,3-dimethylbutyl)-N'-phenyl-p-phenylenediamine quinone] which results in decreased expression of TMEM87B mRNA (PMID 38574660)
- [the compound results in increased abundance of N-(1,3-dimethylbutyl)-N'-phenyl-p-phenylenediamine quinone] which results in increased expression of TMEM89 mRNA (PMID 38574660)
- [the compound results in increased abundance of N-(1,3-dimethylbutyl)-N'-phenyl-p-phenylenediamine quinone] which results in decreased expression of TMOD3 mRNA (PMID 38574660)
- [the compound results in increased abundance of N-(1,3-dimethylbutyl)-N'-phenyl-p-phenylenediamine quinone] which results in increased expression of TMSB10 mRNA (PMID 38574660)
- [the compound results in increased abundance of N-(1,3-dimethylbutyl)-N'-phenyl-p-phenylenediamine quinone] which results in increased expression of TMSB15A mRNA (PMID 38574660)
- [the compound results in increased abundance of N-(1,3-dimethylbutyl)-N'-phenyl-p-phenylenediamine quinone] which results in decreased expression of TMSB4X mRNA (PMID 38574660)
- [the compound results in increased abundance of N-(1,3-dimethylbutyl)-N'-phenyl-p-phenylenediamine quinone] which results in decreased expression of TMTC2 mRNA (PMID 38574660)
- [the compound results in increased abundance of N-(1,3-dimethylbutyl)-N'-phenyl-p-phenylenediamine quinone] which results in decreased expression of TNIK mRNA (PMID 38574660)
- [the compound results in increased abundance of N-(1,3-dimethylbutyl)-N'-phenyl-p-phenylenediamine quinone] which results in decreased expression of TNKS2 mRNA (PMID 38574660)
- [the compound results in increased abundance of N-(1,3-dimethylbutyl)-N'-phenyl-p-phenylenediamine quinone] which results in increased expression of TNP1 mRNA (PMID 38574660)
- [the compound results in increased abundance of N-(1,3-dimethylbutyl)-N'-phenyl-p-phenylenediamine quinone] which results in increased expression of TNP2 mRNA (PMID 38574660)
- [the compound results in increased abundance of N-(1,3-dimethylbutyl)-N'-phenyl-p-phenylenediamine quinone] which results in decreased expression of TNS3 mRNA (PMID 38574660)
- [the compound results in increased abundance of N-(1,3-dimethylbutyl)-N'-phenyl-p-phenylenediamine quinone] which results in increased expression of TOM1 mRNA (PMID 38574660)
- [the compound results in increased abundance of N-(1,3-dimethylbutyl)-N'-phenyl-p-phenylenediamine quinone] which results in decreased expression of TOM1L1 mRNA (PMID 38574660)
- [the compound results in increased abundance of N-(1,3-dimethylbutyl)-N'-phenyl-p-phenylenediamine quinone] which results in decreased expression of TOP2B mRNA (PMID 38574660)
- [the compound results in increased abundance of N-(1,3-dimethylbutyl)-N'-phenyl-p-phenylenediamine quinone] which results in decreased expression of TPD52 mRNA (PMID 38574660)
- [the compound results in increased abundance of N-(1,3-dimethylbutyl)-N'-phenyl-p-phenylenediamine quinone] which results in decreased expression of TPMT mRNA (PMID 38574660)
- [the compound results in increased abundance of N-(1,3-dimethylbutyl)-N'-phenyl-p-phenylenediamine quinone] which results in decreased expression of TPP1 mRNA (PMID 38574660)
- [the compound results in increased abundance of N-(1,3-dimethylbutyl)-N'-phenyl-p-phenylenediamine quinone] which results in increased expression of TPRN mRNA (PMID 38574660)
- [the compound results in increased abundance of N-(1,3-dimethylbutyl)-N'-phenyl-p-phenylenediamine quinone] which results in decreased expression of TRAF6 mRNA (PMID 38574660)
- [the compound results in increased abundance of N-(1,3-dimethylbutyl)-N'-phenyl-p-phenylenediamine quinone] which results in increased expression of TRAPPC12 mRNA (PMID 38574660)
- [the compound results in increased abundance of N-(1,3-dimethylbutyl)-N'-phenyl-p-phenylenediamine quinone] which results in increased expression of TRAPPC6A mRNA (PMID 38574660)
- [the compound results in increased abundance of N-(1,3-dimethylbutyl)-N'-phenyl-p-phenylenediamine quinone] which results in increased expression of TRIM45 mRNA (PMID 38574660)
- [the compound results in increased abundance of N-(1,3-dimethylbutyl)-N'-phenyl-p-phenylenediamine quinone] which results in decreased expression of TRIM6 mRNA (PMID 38574660)
- [the compound results in increased abundance of N-(1,3-dimethylbutyl)-N'-phenyl-p-phenylenediamine quinone] which results in decreased expression of TROVE2 mRNA (PMID 38574660)
- [the compound results in increased abundance of N-(1,3-dimethylbutyl)-N'-phenyl-p-phenylenediamine quinone] which results in decreased expression of TRP53INP1 mRNA (PMID 38574660)
- [the compound results in increased abundance of N-(1,3-dimethylbutyl)-N'-phenyl-p-phenylenediamine quinone] which results in decreased expression of TRPM7 mRNA (PMID 38574660)
- [the compound results in increased abundance of N-(1,3-dimethylbutyl)-N'-phenyl-p-phenylenediamine quinone] which results in decreased expression of TRUB1 mRNA (PMID 38574660)
- [the compound results in increased abundance of N-(1,3-dimethylbutyl)-N'-phenyl-p-phenylenediamine quinone] which results in increased expression of TSACC mRNA (PMID 38574660)
- [the compound results in increased abundance of N-(1,3-dimethylbutyl)-N'-phenyl-p-phenylenediamine quinone] which results in increased expression of TSGA10IP mRNA (PMID 38574660)
- [the compound results in increased abundance of N-(1,3-dimethylbutyl)-N'-phenyl-p-phenylenediamine quinone] which results in increased expression of TSKS mRNA (PMID 38574660)
- [the compound results in increased abundance of N-(1,3-dimethylbutyl)-N'-phenyl-p-phenylenediamine quinone] which results in decreased expression of TSPAN5 mRNA (PMID 38574660)
- [the compound results in increased abundance of N-(1,3-dimethylbutyl)-N'-phenyl-p-phenylenediamine quinone] which results in increased expression of TSSK3 mRNA (PMID 38574660)
- [the compound results in increased abundance of N-(1,3-dimethylbutyl)-N'-phenyl-p-phenylenediamine quinone] which results in increased expression of TSSK6 mRNA (PMID 38574660)
- [the compound results in increased abundance of N-(1,3-dimethylbutyl)-N'-phenyl-p-phenylenediamine quinone] which results in decreased expression of TTC13 mRNA (PMID 38574660)
- [the compound results in increased abundance of N-(1,3-dimethylbutyl)-N'-phenyl-p-phenylenediamine quinone] which results in increased expression of TTC24 mRNA (PMID 38574660)
- [the compound results in increased abundance of N-(1,3-dimethylbutyl)-N'-phenyl-p-phenylenediamine quinone] which results in decreased expression of TTC3 mRNA (PMID 38574660)
- [the compound results in increased abundance of N-(1,3-dimethylbutyl)-N'-phenyl-p-phenylenediamine quinone] which results in decreased expression of TTN mRNA (PMID 38574660)
- [the compound results in increased abundance of N-(1,3-dimethylbutyl)-N'-phenyl-p-phenylenediamine quinone] which results in decreased expression of TTYH1 mRNA (PMID 38574660)
- [the compound results in increased abundance of N-(1,3-dimethylbutyl)-N'-phenyl-p-phenylenediamine quinone] which results in increased expression of TUBA4A mRNA (PMID 38574660)
- [the compound results in increased abundance of N-(1,3-dimethylbutyl)-N'-phenyl-p-phenylenediamine quinone] which results in decreased expression of TUBGCP5 mRNA (PMID 38574660)
- [the compound results in increased abundance of N-(1,3-dimethylbutyl)-N'-phenyl-p-phenylenediamine quinone] which results in decreased expression of TXNDC11 mRNA (PMID 38574660)
- [the compound results in increased abundance of N-(1,3-dimethylbutyl)-N'-phenyl-p-phenylenediamine quinone] which results in decreased expression of TXNIP mRNA (PMID 38574660)
- [the compound results in increased abundance of N-(1,3-dimethylbutyl)-N'-phenyl-p-phenylenediamine quinone] which results in decreased expression of UBA6 mRNA (PMID 38574660)
- [the compound results in increased abundance of N-(1,3-dimethylbutyl)-N'-phenyl-p-phenylenediamine quinone] which results in increased expression of UBB mRNA (PMID 38574660)
- [the compound results in increased abundance of N-(1,3-dimethylbutyl)-N'-phenyl-p-phenylenediamine quinone] which results in increased expression of UBC mRNA (PMID 38574660)
- [the compound results in increased abundance of N-(1,3-dimethylbutyl)-N'-phenyl-p-phenylenediamine quinone] which results in decreased expression of UBE2E1 mRNA (PMID 38574660)
- [the compound results in increased abundance of N-(1,3-dimethylbutyl)-N'-phenyl-p-phenylenediamine quinone] which results in decreased expression of UBR3 mRNA (PMID 38574660)
- [the compound results in increased abundance of N-(1,3-dimethylbutyl)-N'-phenyl-p-phenylenediamine quinone] which results in decreased expression of UBXN2B mRNA (PMID 38574660)
- [the compound results in increased abundance of N-(1,3-dimethylbutyl)-N'-phenyl-p-phenylenediamine quinone] which results in increased expression of UBXN6 mRNA (PMID 38574660)
- [the compound results in increased abundance of N-(1,3-dimethylbutyl)-N'-phenyl-p-phenylenediamine quinone] which results in decreased expression of UEVLD mRNA (PMID 38574660)
- [the compound results in increased abundance of N-(1,3-dimethylbutyl)-N'-phenyl-p-phenylenediamine quinone] which results in decreased expression of UGGT1 mRNA (PMID 38574660)
- [the compound results in increased abundance of N-(1,3-dimethylbutyl)-N'-phenyl-p-phenylenediamine quinone] which results in increased expression of UQCC2 mRNA (PMID 38574660)
- [the compound results in increased abundance of N-(1,3-dimethylbutyl)-N'-phenyl-p-phenylenediamine quinone] which results in decreased expression of USO1 mRNA (PMID 38574660)
- [the compound results in increased abundance of N-(1,3-dimethylbutyl)-N'-phenyl-p-phenylenediamine quinone] which results in decreased expression of USP26 mRNA (PMID 38574660)
- [the compound results in increased abundance of N-(1,3-dimethylbutyl)-N'-phenyl-p-phenylenediamine quinone] which results in decreased expression of USP31 mRNA (PMID 38574660)
- [the compound results in increased abundance of N-(1,3-dimethylbutyl)-N'-phenyl-p-phenylenediamine quinone] which results in decreased expression of USP40 mRNA (PMID 38574660)
- [the compound results in increased abundance of N-(1,3-dimethylbutyl)-N'-phenyl-p-phenylenediamine quinone] which results in decreased expression of USP9X mRNA (PMID 38574660)
- [the compound results in increased abundance of N-(1,3-dimethylbutyl)-N'-phenyl-p-phenylenediamine quinone] which results in decreased expression of UXS1 mRNA (PMID 38574660)
- [the compound results in increased abundance of N-(1,3-dimethylbutyl)-N'-phenyl-p-phenylenediamine quinone] which results in decreased expression of VAMP3 mRNA (PMID 38574660)
- [the compound results in increased abundance of N-(1,3-dimethylbutyl)-N'-phenyl-p-phenylenediamine quinone] which results in increased expression of VASP mRNA (PMID 38574660)
- [the compound results in increased abundance of N-(1,3-dimethylbutyl)-N'-phenyl-p-phenylenediamine quinone] which results in decreased expression of VAV3 mRNA (PMID 38574660)
- [the compound results in increased abundance of N-(1,3-dimethylbutyl)-N'-phenyl-p-phenylenediamine quinone] which results in decreased expression of VBP1 mRNA (PMID 38574660)
- [the compound results in increased abundance of N-(1,3-dimethylbutyl)-N'-phenyl-p-phenylenediamine quinone] which results in decreased expression of VCAM1 mRNA (PMID 38574660)
- [the compound results in increased abundance of N-(1,3-dimethylbutyl)-N'-phenyl-p-phenylenediamine quinone] which results in decreased expression of VCF2 mRNA (PMID 38574660)
- [the compound results in increased abundance of N-(1,3-dimethylbutyl)-N'-phenyl-p-phenylenediamine quinone] which results in decreased expression of VGLL1 mRNA (PMID 38574660)
- [the compound results in increased abundance of N-(1,3-dimethylbutyl)-N'-phenyl-p-phenylenediamine quinone] which results in decreased expression of VPS13C mRNA (PMID 38574660)
- [the compound results in increased abundance of N-(1,3-dimethylbutyl)-N'-phenyl-p-phenylenediamine quinone] which results in decreased expression of VPS26B mRNA (PMID 38574660)
- [the compound results in increased abundance of N-(1,3-dimethylbutyl)-N'-phenyl-p-phenylenediamine quinone] which results in decreased expression of VPS50 mRNA (PMID 38574660)
- [the compound results in increased abundance of N-(1,3-dimethylbutyl)-N'-phenyl-p-phenylenediamine quinone] which results in decreased expression of VPS54 mRNA (PMID 38574660)
- [the compound results in increased abundance of N-(1,3-dimethylbutyl)-N'-phenyl-p-phenylenediamine quinone] which results in decreased expression of WASHC5 mRNA (PMID 38574660)
- [the compound results in increased abundance of N-(1,3-dimethylbutyl)-N'-phenyl-p-phenylenediamine quinone] which results in increased expression of WDR13 mRNA (PMID 38574660)
- [the compound results in increased abundance of N-(1,3-dimethylbutyl)-N'-phenyl-p-phenylenediamine quinone] which results in decreased expression of WDR3 mRNA (PMID 38574660)
- [the compound results in increased abundance of N-(1,3-dimethylbutyl)-N'-phenyl-p-phenylenediamine quinone] which results in increased expression of WDR31 mRNA (PMID 38574660)
- [the compound results in increased abundance of N-(1,3-dimethylbutyl)-N'-phenyl-p-phenylenediamine quinone] which results in decreased expression of WDR76 mRNA (PMID 38574660)
- [the compound results in increased abundance of N-(1,3-dimethylbutyl)-N'-phenyl-p-phenylenediamine quinone] which results in increased expression of WHAMM mRNA (PMID 38574660)
- [the compound results in increased abundance of N-(1,3-dimethylbutyl)-N'-phenyl-p-phenylenediamine quinone] which results in decreased expression of WIPF3 mRNA (PMID 38574660)
- [the compound results in increased abundance of N-(1,3-dimethylbutyl)-N'-phenyl-p-phenylenediamine quinone] which results in decreased expression of WNK3 mRNA (PMID 38574660)
- [the compound results in increased abundance of N-(1,3-dimethylbutyl)-N'-phenyl-p-phenylenediamine quinone] which results in decreased expression of WT1OS mRNA (PMID 38574660)
- [the compound results in increased abundance of N-(1,3-dimethylbutyl)-N'-phenyl-p-phenylenediamine quinone] which results in decreased expression of WTAP mRNA (PMID 38574660)
- [the compound results in increased abundance of N-(1,3-dimethylbutyl)-N'-phenyl-p-phenylenediamine quinone] which results in increased expression of XKR8 mRNA (PMID 38574660)
- [the compound results in increased abundance of N-(1,3-dimethylbutyl)-N'-phenyl-p-phenylenediamine quinone] which results in decreased expression of XPO1 mRNA (PMID 38574660)
- [the compound results in increased abundance of N-(1,3-dimethylbutyl)-N'-phenyl-p-phenylenediamine quinone] which results in decreased expression of YES1 mRNA (PMID 38574660)
- [the compound results in increased abundance of N-(1,3-dimethylbutyl)-N'-phenyl-p-phenylenediamine quinone] which results in decreased expression of YTHDC2 mRNA (PMID 38574660)
- [the compound results in increased abundance of N-(1,3-dimethylbutyl)-N'-phenyl-p-phenylenediamine quinone] which results in decreased expression of YWHAB mRNA (PMID 38574660)
- [the compound results in increased abundance of N-(1,3-dimethylbutyl)-N'-phenyl-p-phenylenediamine quinone] which results in increased expression of ZAN mRNA (PMID 38574660)
- [the compound results in increased abundance of N-(1,3-dimethylbutyl)-N'-phenyl-p-phenylenediamine quinone] which results in decreased expression of ZBTB20 mRNA (PMID 38574660)
- [the compound results in increased abundance of N-(1,3-dimethylbutyl)-N'-phenyl-p-phenylenediamine quinone] which results in decreased expression of ZBTB41 mRNA (PMID 38574660)
- [the compound results in increased abundance of N-(1,3-dimethylbutyl)-N'-phenyl-p-phenylenediamine quinone] which results in increased expression of ZBTB42 mRNA (PMID 38574660)
- [the compound results in increased abundance of N-(1,3-dimethylbutyl)-N'-phenyl-p-phenylenediamine quinone] which results in decreased expression of ZC3H12C mRNA (PMID 38574660)
- [the compound results in increased abundance of N-(1,3-dimethylbutyl)-N'-phenyl-p-phenylenediamine quinone] which results in increased expression of ZCCHC13 mRNA (PMID 38574660)
- [the compound results in increased abundance of N-(1,3-dimethylbutyl)-N'-phenyl-p-phenylenediamine quinone] which results in decreased expression of ZCWPW1 mRNA (PMID 38574660)
- [the compound results in increased abundance of N-(1,3-dimethylbutyl)-N'-phenyl-p-phenylenediamine quinone] which results in increased expression of ZDHHC12 mRNA (PMID 38574660)
- [the compound results in increased abundance of N-(1,3-dimethylbutyl)-N'-phenyl-p-phenylenediamine quinone] which results in decreased expression of ZEB2 mRNA (PMID 38574660)
- [the compound results in increased abundance of N-(1,3-dimethylbutyl)-N'-phenyl-p-phenylenediamine quinone] which results in decreased expression of ZFAND5 mRNA (PMID 38574660)
- [the compound results in increased abundance of N-(1,3-dimethylbutyl)-N'-phenyl-p-phenylenediamine quinone] which results in decreased expression of ZFC3H1 mRNA (PMID 38574660)
- [the compound results in increased abundance of N-(1,3-dimethylbutyl)-N'-phenyl-p-phenylenediamine quinone] which results in decreased expression of ZFP146 mRNA (PMID 38574660)
- [the compound results in increased abundance of N-(1,3-dimethylbutyl)-N'-phenyl-p-phenylenediamine quinone] which results in decreased expression of ZFP275 mRNA (PMID 38574660)
- [the compound results in increased abundance of N-(1,3-dimethylbutyl)-N'-phenyl-p-phenylenediamine quinone] which results in decreased expression of ZFP280B mRNA (PMID 38574660)
- [the compound results in increased abundance of N-(1,3-dimethylbutyl)-N'-phenyl-p-phenylenediamine quinone] which results in decreased expression of ZFP292 mRNA (PMID 38574660)
- [the compound results in increased abundance of N-(1,3-dimethylbutyl)-N'-phenyl-p-phenylenediamine quinone] which results in decreased expression of ZFP410 mRNA (PMID 38574660)
- [the compound results in increased abundance of N-(1,3-dimethylbutyl)-N'-phenyl-p-phenylenediamine quinone] which results in decreased expression of ZFP518A mRNA (PMID 38574660)
- [the compound results in increased abundance of N-(1,3-dimethylbutyl)-N'-phenyl-p-phenylenediamine quinone] which results in increased expression of ZFP526 mRNA (PMID 38574660)
- [the compound results in increased abundance of N-(1,3-dimethylbutyl)-N'-phenyl-p-phenylenediamine quinone] which results in decreased expression of ZFP750 mRNA (PMID 38574660)
- [the compound results in increased abundance of N-(1,3-dimethylbutyl)-N'-phenyl-p-phenylenediamine quinone] which results in decreased expression of ZFP773 mRNA (PMID 38574660)
- [the compound results in increased abundance of N-(1,3-dimethylbutyl)-N'-phenyl-p-phenylenediamine quinone] which results in decreased expression of ZFP820 mRNA (PMID 38574660)
- [the compound results in increased abundance of N-(1,3-dimethylbutyl)-N'-phenyl-p-phenylenediamine quinone] which results in increased expression of ZFP956 mRNA (PMID 38574660)
- [the compound results in increased abundance of N-(1,3-dimethylbutyl)-N'-phenyl-p-phenylenediamine quinone] which results in decreased expression of ZFP980 mRNA (PMID 38574660)
- [the compound results in increased abundance of N-(1,3-dimethylbutyl)-N'-phenyl-p-phenylenediamine quinone] which results in decreased expression of ZFP984 mRNA (PMID 38574660)
- [the compound results in increased abundance of N-(1,3-dimethylbutyl)-N'-phenyl-p-phenylenediamine quinone] which results in increased expression of ZFPL1 mRNA (PMID 38574660)
- [the compound results in increased abundance of N-(1,3-dimethylbutyl)-N'-phenyl-p-phenylenediamine quinone] which results in increased expression of ZFYVE1 mRNA (PMID 38574660)
- [the compound results in increased abundance of N-(1,3-dimethylbutyl)-N'-phenyl-p-phenylenediamine quinone] which results in decreased expression of ZFYVE9 mRNA (PMID 38574660)
- [the compound results in increased abundance of N-(1,3-dimethylbutyl)-N'-phenyl-p-phenylenediamine quinone] which results in decreased expression of ZKSCAN3 mRNA (PMID 38574660)
- [the compound results in increased abundance of N-(1,3-dimethylbutyl)-N'-phenyl-p-phenylenediamine quinone] which results in decreased expression of ZKSCAN8 mRNA (PMID 38574660)
- [the compound results in increased abundance of N-(1,3-dimethylbutyl)-N'-phenyl-p-phenylenediamine quinone] which results in decreased expression of ZMAT1 mRNA (PMID 38574660)
- [the compound results in increased abundance of N-(1,3-dimethylbutyl)-N'-phenyl-p-phenylenediamine quinone] which results in decreased expression of ZMPSTE24 mRNA (PMID 38574660)
- [the compound results in increased abundance of N-(1,3-dimethylbutyl)-N'-phenyl-p-phenylenediamine quinone] which results in increased expression of ZMYND10 mRNA (PMID 38574660)
- [the compound results in increased abundance of N-(1,3-dimethylbutyl)-N'-phenyl-p-phenylenediamine quinone] which results in increased expression of ZNHIT1 mRNA (PMID 38574660)
- [the compound results in increased abundance of N-(1,3-dimethylbutyl)-N'-phenyl-p-phenylenediamine quinone] which results in increased expression of ZNHIT2 mRNA (PMID 38574660)
- [the compound results in increased abundance of N-(1,3-dimethylbutyl)-N'-phenyl-p-phenylenediamine quinone] which results in increased expression of ZNRF4 mRNA (PMID 38574660)
- [the compound results in increased abundance of N-(1,3-dimethylbutyl)-N'-phenyl-p-phenylenediamine quinone] which results in decreased expression of ZXDB mRNA (PMID 38574660)
- [the compound results in increased abundance of N-(1,3-dimethylbutyl)-N'-phenyl-p-phenylenediamine quinone] which results in decreased expression of ZXDC mRNA (PMID 38574660)

Effects on cell and tissue processes:
- the compound results in increased lipid droplet formation, in Liver (PMID 36716866)
- [the compound results in increased abundance of N-(1,3-dimethylbutyl)-N'-phenyl-p-phenylenediamine quinone] which results in increased negative regulation of embryonic development, in Embryo, Mammalian (PMID 38574660)
- [the compound results in increased abundance of N-(1,3-dimethylbutyl)-N'-phenyl-p-phenylenediamine quinone] which results in increased negative regulation of testosterone secretion, in Serum (PMID 38574660)
- [the compound results in increased abundance of N-(1,3-dimethylbutyl)-N'-phenyl-p-phenylenediamine quinone] which results in increased positive regulation of apoptotic process, in Testis, Spermatozoa (PMID 38574660)
- Sphingosine inhibits the reaction [[the compound results in increased abundance of N-(1,3-dimethylbutyl)-N'-phenyl-p-phenylenediamine quinone] which results in increased positive regulation of apoptotic process], in Testis, Seminiferous Tubules, Spermatogonia (PMID 38574660)
- the compound affects pyruvate metabolic process, in Liver (PMID 36716866)
- [the compound affects pyruvate metabolic process] which results in increased abundance of Pyruvic Acid, in Liver (PMID 36716866)
- [[the compound results in increased abundance of N-(1,3-dimethylbutyl)-N'-phenyl-p-phenylenediamine quinone] which results in decreased sphingolipid metabolic process] which affects regulation of male gonad development, in Testis (PMID 38574660)
- [the compound results in increased abundance of N-(1,3-dimethylbutyl)-N'-phenyl-p-phenylenediamine quinone] which results in decreased spermatogenesis, in Testis, Seminiferous Tubules (PMID 38574660)
- Sphingosine inhibits the reaction [[the compound results in increased abundance of N-(1,3-dimethylbutyl)-N'-phenyl-p-phenylenediamine quinone] which results in decreased spermatogenesis], in Testis, Seminiferous Tubules (PMID 38574660)
- [the compound results in increased abundance of N-(1,3-dimethylbutyl)-N'-phenyl-p-phenylenediamine quinone] which results in decreased sperm motility, in Testis (PMID 38574660)
- [the compound results in increased abundance of N-(1,3-dimethylbutyl)-N'-phenyl-p-phenylenediamine quinone] which results in decreased sphingolipid metabolic process, in Testis (PMID 38574660)
- the compound affects triglyceride metabolic process, in Liver (PMID 36716866)
- [the compound affects triglyceride metabolic process] which results in increased abundance of Triglycerides, in Liver (PMID 36716866)

Compound: N-(1,3-dimethylbutyl)-N'-phenyl-1,4-phenylenediamine (MeSH C016096)
